Reaction: Abscisate <-> Abscisate (SABIO-RK)

Arabidopsis thaliana: enzyme, NPF4.6 (Q8H157). Source: Identification of an abscisic acid transporter by functional screening using the receptor complex as a sensor (PMID 22645333).
  - Abscisate => Abscisate; rate law Michaelis-Menten; recombinant; 25 °C; concentration(Abscisate) 5e-07 to 1e-05 M, Km(Abscisate) 5e-06 M